# TGF-beta signaling pathway
Organism: Homo sapiens
Source: CPAD, pathway category

Members (29):
1. BMP4, CCN5, CCR4, CDKN2B, CEBPB, EFEMP1, ERG, EZH2, G3BP1, GDF9, HOXB9, HRH4, ITGAV, LCN2, LRG1, MUC1, NES, NODAL, OLIG2, PPM1A, PRKAB1, SBF2, SIX1, SMAD4, STK11, SULF1, TGFB1, TP53, TRIM59